Organism: Neospora caninum Liverpool
Source: Library of Apicomplexan Metabolic Pathways (LAMP)

Enzymes:
- alpha-1,3-mannosyl-glycoprotein 2-beta-N-acetylglucosaminyl transferase (MGAT1); EC Number: 2.4.1.101; Gene id: NCLIV_039610
- Dolichyl-phosphate beta-glucosyltransferase (ALG5); EC Number: 2.4.1.117; Gene id: NCLIV_059710
- Dolichyl-diphosphooligosaccharide-protein glycotransferase (STT); EC Number: 2.4.1.119; Gene id: NCLIV_021120
- Dolichyl-diphosphooligosaccharide-protein glycotransferase (STT); EC Number: 2.4.1.119; Gene id: NCLIV_031690
- Mannosyltransferase (ALG3/9/12); EC Number: 2.4.1.130 (Entry transferred to 2.4.1.258, 2.4.1.259, 2.4.1.260 & 2.4.1.261); Gene id: NCLIV_004260
- alpha-1,2-mannosyltransferase (ALG11); EC Number: 2.4.1.131; Gene id: NCLIV_063650
- Mannosyltransferase (ALG2); EC Number: 2.4.1.132; 2.4.1.257; Gene id: NCLIV_045600
- N-acetylglucosaminyldiphospho dolichol N-acetylglucosaminyltransferase (ALG14); EC Number: 2.4.1.141; Gene id: NCLIV_037860
- Chitobiosyldiphosphodolichol beta-mannosyltransferase (ALG1); EC Number: 2.4.1.142; Gene id: NCLIV_031100
- Dol-P-Glc:Glc2-Man9-GlcNAc2-PP -Dol alpha-1,2-glucosyltransferase (ALG10); EC Number: 2.4.1.256; Gene id: NCLIV_024260
- Dol-P-Glc:Glc1-Man9-GlcNAc2-PP -Dol alpha-1,3-glucosyltransferase (ALG8); EC Number: 2.4.1.265; Gene id: NCLIV_057630
- Dol-P-Glc:Man9-GlcNAc2-PP-Dol alpha-1,3-glucosyltransferase (ALG6); EC Number: 2.4.1.267; Gene id: NCLIV_025590
- Dolichyl-phosphate beta-D-mannosyltransferase (DPM1); EC Number: 2.4.1.83; Gene id: NCLIV_068040
- Farnesyltransferase; EC Number: 2.5.1.29; Gene id: NCLIV_038220
- Dolichol kinase; EC Number: 2.7.1.108; Gene id: NCLIV_035680
- UDP-N-acetylglucosamine-dolichyl-phosphate N-acetylglucosaminephospho transferase (ALG7); EC Number: 2.7.8.15; Gene id: NCLIV_019070
- Mannosyl-oligosaccharide glucosidase (GCS1); EC Number: 3.2.1.106; Gene id: NCLIV_017340
- Mannosyl-oligosaccharide 1,2-alpha-mannosidase (MAN1); EC Number: 3.2.1.113; Gene id: Missing in annotation
- Glucan 1,3-alpha-glucosidase (GANAB); EC Number: 3.2.1.84; Gene id: NCLIV_007580
- Dolichyldiphosphatase; EC Number: 3.6.1.43; Gene id: Missing in annotation

Pathway name: N-Glycan biosynthesis

The term ‘Glycan’ refers to oligosaccharides or polysaccharides. They also refer to glycoconjugates such as glycolipids and glycoproteins. Two different types of glycans attached to proteins are N-glycans and O-glycans. N-glycans, more precisely N-linked glycans are attached to the Asp residue of the tripeptide sequence of Asp-X-Ser/Thr (X is any amino acid except Pro) of proteins. In most eukaryotes, the N-glycan anchors are derived from a 14-sugar oligosaccharide containing 9 mannose, 3 glucose and 2 N-acetylglucosamine molecules. This process begins with the addition of 2 N-acetylglucosamine to dolichyl-phosphate in the cytoplasmic side of endoplasmic reticulum membrane. After the addition of 2 N-acetylglucosamine and 5 mannose residues, the remaining process continues in the internal side of ER. Then the enzyme oligosaccharide-protein glycosyltransferase links this glycan anchor to the above mentioned Asp residue of polypeptides in the lumen of ER. The glycan anchor can then be processed (by trimming and extension of sugar residues) to produce various types of N-glycans. This process takes place in golgi apparatus. The main processing includes removal of glucose and mannose residues and addition of N-acetylglucosamine, N-acetylneuraminic acid and fucose residues. The attachment of the glycan anchors is important for the proper folding of many proteins.
This pathway was not reconstructed for Plasmodium falciparum in MPMP. This pathway is reconstructed with KEGG reference pathway of N-glycan biosynthesis as template for Coccidians Toxoplasma gondii and Neospora caninum. The analysis of T. gondii and N. caninum gene models showed that it has all the enzymes necessary for the formation of 14-sugar core anchor from dolichyl-phosphate. The enzyme which catalyses N-linked glycosylation (oligosaccharide-protein glycosyltransferase) is also present. In addition they also possess the enzymes for the trimming of 3 glucose residues and this forms high-mannose oligosaccharide N-glycans. Except MAN1, all the enzymes required for the removal of 4 mannose residues and addition one more N-acetylglucosamine sugar (forms complex oligosaccharide N-glycans) is also present in the gene models. The two enzymes which are present in P. falciparum (dolichol metabolism pathway) and involved in conversion of dolichol phosphate from dolichol (dolichol kinase) and dolichol diphosphate (dolichyldiphosphatase) were absent in the release 7 gene models of T. gondii and N. caninum. Of these, dolichol kinase was recently identifiedin release 8 gene models of T. gondii and it also has an ortholog in N. caninum.

Sources and fates of metabolites:
- substrate Dolichol, from Host
- substrate Farnesyl-PP, from Terpenoid metabolism
- substrate Isopentenyl-PP, from Isoprenoids metabolism
- substrate UDP-Glucose, from Starch and galactose metabolism
- product Glucose, used in Glycolysis, Starch and galactose metabolism
- substrate UDP-N-acetyl-glucosamine, from Aminosugars metabolism
- substrate GDP-D-mannose, from Mannose and fructose metabolism
